Organism: Mus musculus
Source: miRTarBase
Content: experimentally tested microRNA to target interactions; genes are those of the organism named

Weak evidence from HITS-CLIP聽, PMID 24038734 (1):
- Slfn5 (schlafen 5)

microRNA: hsa-miR-924
